Organism: Homo sapiens
Source: CORUM
Cell line: SW480.7 cells, 293 cells
Purification: two hybrid; coimmunoprecipitation
Reference: PMID 8774881

Subunits (3):
- SMAD3 (SMAD family member 3): Mothers against decapentaplegic homolog 3
- TGFBR1 (transforming growth factor beta receptor 1): TGF-beta receptor type-1
- TGFBR2 (transforming growth factor beta receptor 2): TGF-beta receptor type-2

Complex: SMAD3-TGFBR1-TGFBR2 complex
Immunoprecipitation of hMAD-3, but not hMAD-4, resulted in coprecipitation of ligand-bound RI-RII complex, but not RII alone.
Synonyms: SMAD3-TGF-beta receptor complex
Functions: transforming growth factor beta receptor signaling pathway; growth factor activity
